Pathway: glycolysis
Organism: Streptococcus pneumoniae serotype 4 (strain ATCC BAA-334 / TIGR4)

Class: Carbohydrate degradation

Sub-pathway: D-glyceraldehyde 3-phosphate and glycerone phosphate from D-glucose
Step 2 of 4: Glucose-6-phosphate isomerase, gene pgi (SP_2070), UniProt Q97NG0, EC 5.3.1.9
  alpha-D-glucose 6-phosphate = beta-D-fructose 6-phosphate [RHEA:11816]
  Location: Cytoplasm
  Function: Catalyzes the reversible isomerization of glucose-6-phosphate to fructose-6-phosphate.
  Evidence for the pathway: by sequence model
Step 3 of 4: ATP-dependent 6-phosphofructokinase, gene pfkA (SP_0896), UniProt Q97RC6, EC 2.7.1.11
  beta-D-fructose 6-phosphate + ATP = beta-D-fructose 1,6-bisphosphate + ADP + H(+) [RHEA:16109]
  Cofactors: Mg(2+)
  Regulation: Allosterically activated by ADP and other diphosphonucleosides, and allosterically inhibited by phosphoenolpyruvate.
  Location: Cytoplasm
  Evidence for the pathway: by sequence model
Step 4 of 4: Fructose-bisphosphate aldolase, gene fba (SP_0605), UniProt P0A4S1, EC 4.1.2.13
  beta-D-fructose 1,6-bisphosphate = D-glyceraldehyde 3-phosphate + dihydroxyacetone phosphate [RHEA:14729]
  Cofactors: Zn(2+)

Sub-pathway: D-glyceraldehyde 3-phosphate from glycerone phosphate
Step 1 of 1: Triosephosphate isomerase, gene tpiA (SP_1574), UniProt P66942, EC 5.3.1.1
  D-glyceraldehyde 3-phosphate = dihydroxyacetone phosphate [RHEA:18585]
  Location: Cytoplasm
  Function: Involved in the gluconeogenesis. Catalyzes stereospecifically the conversion of dihydroxyacetone phosphate (DHAP) to D-glyceraldehyde-3-phosphate (G3P).
  Evidence for the pathway: by sequence model

Sub-pathway: pyruvate from D-glyceraldehyde 3-phosphate
Step 2 of 5: Phosphoglycerate kinase, gene pgk (SP_0499), UniProt Q97S89, EC 2.7.2.3
  (2R)-3-phosphoglycerate + ATP = (2R)-3-phospho-glyceroyl phosphate + ADP [RHEA:14801]
  Location: Cytoplasm
  Evidence for the pathway: by sequence model
Step 3 of 5: 2,3-bisphosphoglycerate-dependent phosphoglycerate mutase, gene gpmA (SP_1655), UniProt P0A3Y3, EC 5.4.2.11
  (2R)-2-phosphoglycerate = (2R)-3-phosphoglycerate [RHEA:15901]
  Evidence for the pathway: by sequence model
Step 4 of 5: Enolase, gene eno (SP_1128), UniProt Q97QS2, EC 4.2.1.11
  (2R)-2-phosphoglycerate => phosphoenolpyruvate + H2O [RHEA:10164] PMID:11442827, PMID:12435062
  Cofactors: Mg(2+)
  Location: Cytoplasm. Secreted. Cell surface. Secreted, capsule. Secreted, cell wall
  Function: Catalyzes the reversible conversion of 2-phosphoglycerate (2-PG) into phosphoenolpyruvate (PEP) (PubMed:11442827, PubMed:12435062). It is essential for the degradation of carbohydrates via glycolysis.
  Function: 'Moonlights' as a plasminogen receptor. Binds host (human) plasminogen when expressed at the bacterial cell surface, potentially allowing the bacterium to acquire surface-associated proteolytic activity, which in turn contributes to the degradation of the extracellular matrix and transmigration of the bacteria (PubMed:11442827, PubMed:12435062, PubMed:16113819). Also binds plasmin, about 10-fold less well than plasminogen (PubMed:11442827). A short internal peptide (FYDKERKVYD, residues 248-257) partially inhibits plasminogen binding to unencapsulated strain R6x (PubMed:12828639). Plasminogen bound on host pneumonocytes, epithelium and endothelium promotes bacterial binding, probably in part via enolase (PubMed:23906818).
  Evidence for the pathway: by sequence model
